Purine metabolism in Arabidopsis thaliana
Subsystem of OptFlux repository model AraGEM, a genome-scale metabolic model of Arabidopsis thaliana. It holds 101 reactions and 146 genes.

reaction | equation | compartment | EC | gene rule | PMID
R00200_p: pyruvate kinase, putative | ADP_p + Phosphoenolpyruvate_p -> ATP_p + Pyruvate_p | plastid | 2.7.1.40 | PKp3 or AT3G04050 or AT3G25960 or AT3G49160 or AT3G52990 or AT3G55650 or AT3G55810 or AT4G26390 or AT5G08570 or PKP-BETA1 or AT5G56350 or AT5G63680 | -
R02019_c: ribonucleoside-diphosphate reductase small chain, putative / ribonucleotide reductase, putative | GDP + Thioredoxin -> dGDP + Oxidized thioredoxin + H2O_c | cytosol | 1.17.4.1 | RNR1 or RNR2A or TSO2 | -
R00086_c: apyrase (APY1) | ATP_c + H2O_c -> ADP_c + Orthophosphate_c | cytosol | 3.6.1.15, 3.6.1.3, 3.6.1.5, 3.6.1.8, 3.6.3.1, 3.6.3.10, 3.6.3.11, 3.6.3.12, 3.6.3.14, 3.6.3.15, 3.6.3.16, 3.6.3.17, 3.6.3.18, 3.6.3.19, 3.6.3.2, 3.6.3.20, 3.6.3.21, 3.6.3.22, 3.6.3.23, 3.6.3.24, 3.6.3.25, 3.6.3.26, 3.6.3.27, 3.6.3.28, 3.6.3.29, 3.6.3.3, 3.6.3.30, 3.6.3.31, 3.6.3.32, 3.6.3.33, 3.6.3.34, 3.6.3.35, 3.6.3.36, 3.6.3.37, 3.6.3.38, 3.6.3.39, 3.6.3.4, 3.6.3.40, 3.6.3.41, 3.6.3.42, 3.6.3.43, 3.6.3.44, 3.6.3.46, 3.6.3.47, 3.6.3.48, 3.6.3.49, 3.6.3.5, 3.6.3.50, 3.6.3.51, 3.6.3.52, 3.6.3.53, 3.6.3.6, 3.6.3.7, 3.6.3.8, 3.6.3.9, 3.6.4.1, 3.6.4.10, 3.6.4.11, 3.6.4.2, 3.6.4.3, 3.6.4.4, 3.6.4.5, 3.6.4.6, 3.6.4.7, 3.6.4.8, 3.6.4.9 | atpA or atpF or atpH or atpI or atpE or atpB or ARTHMP035 or ARTHMP094 or ARTHMP098 or ECA4 or ECA1 or ECA3 or DET3 or ACA.l or ATPC2 or AHA10 or AT1G17500 or AVA-P2 or AT1G26130 or AT1G51650 or AT1G54280 or ALA3 or HMA5 or VHA-E3 or AT1G68710 or AT1G72700 or AVA-P4 or VAB1 or VHA-A or ERH3 or HA9 or HA6 or AT2G07698 or AT2G07741 or HA1 or HMA4 or AT2G19680 or VHA-A2 or ACA7 or HA5 or AT2G25610 or VHA-A1 or ATP3 or ACA4 or VHA-E2 or AT3G13900 or ACA9 or AT3G22910 or AT3G25610 or AT3G27870 or AT3G28710 or AT3G28715 or AT3G42050 or HA8 or HA4 or ATPQ or ACA11 or AT3G58730 or HA7 or AT3G63380 or ECA2 or AT4G02620 or ATPC1 or NSF or ATPD or TUF or VAG2 or VATG3 or ACA10 or HMA2 or HA2 or AT4G32530 or ACA2 or VHA-A3 or AT5G08670 or AT5G08680 or AT5G08690 or ATP5 or ALA2 or RAN1 or AT5G47030 or AT5G55290 or HA3 or HA11 | -
R00127_c: adenylate kinase -related protein | ATP_c + AMP_c <-> 2 ADP_c | cytosol | 2.7.4.3 | AMK2 or AT5G50370 | -
R00185_c: adenosine kinase 1 (ADK1) / adenosine 5'-phosphotransferase 1 | ATP_c + Adenosine <-> ADP_c + AMP_c | cytosol | 2.7.1.20, 2.7.1.74 | - | -
R00200_c: pyruvate kinase, putative | ADP_c + Phosphoenolpyruvate_c -> ATP_c + Pyruvate_c | cytosol | 2.7.1.40 | PKp3 or AT3G04050 or AT3G25960 or AT3G49160 or AT3G52990 or AT3G55650 or AT3G55810 or AT4G26390 or AT5G08570 or PKP-BETA1 or AT5G56350 or AT5G63680 | -
R00330_c: nucleoside diphosphate kinase 1 (NDK1) | ATP_c + GDP <-> ADP_c + GTP_c | cytosol | 2.7.4.6 | AT4G23900 or NDPK2 | -
R00332_c: guanylate kinase, putative | ATP_c + GMP <-> ADP_c + GDP | cytosol | 2.7.4.8 | AT3G06200 | -
R00509_c: Adenylyl sulfate kinase 1 (AKN1) | ATP_c + Adenylyl sulfate <-> ADP_c + 3'-Phosphoadenylyl sulfate | cytosol | 2.7.1.25 | APK4 | -
R00507_c: ectonucleotide pyrophosphatase/phosphodiesterase 1 | 3'-Phosphoadenylyl sulfate + H2O_c -> Sulfate_c + Adenosine 3',5'-bisphosphate | cytosol | 3.1.4.1, 3.6.1.9 | - | -
R00529_c: sulfate adenylyltransferase 3 / ATP-sulfurylase 3 (APS3) | ATP_c + Sulfate_c -> Pyrophosphate_c + Adenylyl sulfate | cytosol | 2.7.7.4 | APS3 or APS4 | -
R01618_c: APS:ATP adenylyltransferase | Adenylyl sulfate + ATP_c -> Sulfate_c + P1,P4-Bis(5'-adenosyl) tetraphosphate | cytosol | - | - | -
R00184_c: P1,P4-Bis(5'-nucleosyl)-tetraphosphate nucleotidohydrolase | P1,P4-Bis(5'-adenosyl) tetraphosphate + H2O_c -> ATP_c + AMP_c | cytosol | 3.6.1.17 | NUDX25 or NUDX26 or NUDX27 | -
R00181_c: AMP deaminase, putative / myoadenylate deaminase, putative | AMP_c + H2O_c -> IMP + NH3_c | cytosol | 3.5.4.17, 3.5.4.6 | - | -
R01126_c: acid phosphatase survival protein SurE, putative | IMP + H2O_c -> Inosine + Orthophosphate_c | cytosol | 3.1.3.5 | AT1G72880 or AT4G14930 | -
R01863_c: inosine:orthophosphate ribosyltransferase | Inosine + Orthophosphate_c <-> Hypoxanthine + alpha-D-Ribose 1-phosphate | cytosol | 2.4.2.1 | - | -
R01132_c: phosphoribosyltransferase family protein | IMP + Pyrophosphate_c <-> Hypoxanthine + 5-Phospho-alpha-D-ribose 1-diphosphate | cytosol | 2.4.2.8 | HGPT | -
R00190_c: adenine phosphoribosyltransferase 1 (APT1) | AMP_c + Pyrophosphate_c <-> Adenine + 5-Phospho-alpha-D-ribose 1-diphosphate | cytosol | 2.4.2.7, 2.4.2.8 | APT1 or HGPT or APT2 or APT4 or APT3 or APT5 | -
R01049_c: ribose-phosphate pyrophosphokinase 2 / phosphoribosyl diphosphate synthetase 2 (PRS2) | ATP_c + D-Ribose 5-phosphate <-> AMP_c + 5-Phospho-alpha-D-ribose 1-diphosphate | cytosol | 2.7.6.1 | PRS2 or AT2G35390 or AT2G44530 | -
R01072_c: amidophosphoribosyltransferase / glutamine phosphoribosylpyrophosphate amidotransferase / phosphoribosyldiphosphate 5-amidotransferase | L-Glutamine_c + 5-Phospho-alpha-D-ribose 1-diphosphate + H2O_c -> 5-Phosphoribosylamine + Pyrophosphate_c + L-Glutamate_c | cytosol | 2.4.2.14 | ASE1 or ASE2 or ASE3 | -
R04144_c: phosphoribosylamine--glycine ligase (PUR2) | ATP_c + 5-Phosphoribosylamine + Glycine_c -> ADP_c + Orthophosphate_c + 5'-Phosphoribosylglycinamide | cytosol | 6.3.4.13 | PUR2 | -
R00722_c: nucleoside diphosphate kinase 1 (NDK1) | ATP_c + IDP <-> ADP_c + ITP | cytosol | 2.7.4.6 | AT4G23900 or NDPK2 | -
R01137_c: nucleoside diphosphate kinase 1 (NDK1) | ATP_c + dADP <-> ADP_c + dATP_c | cytosol | 2.7.4.6 | AT4G23900 or NDPK2 | -
R01547_c: adenylate kinase -related protein | ATP_c + dAMP <-> ADP_c + dADP | cytosol | 2.7.4.11, 2.7.4.3 | - | -
R01857_c: nucleoside diphosphate kinase 1 (NDK1) | ATP_c + dGDP <-> ADP_c + dGTP_c | cytosol | 2.7.4.6 | AT4G23900 or NDPK2 | -
R02017_c: ribonucleoside-diphosphate reductase small chain, putative / ribonucleotide reductase, putative | Thioredoxin + ADP_c -> dADP + Oxidized thioredoxin + H2O_c | cytosol | 1.17.4.1 | RNR1 or RNR2A or TSO2 | -
R00131_c: urease, putative / urea amidohydrolase, putative | Urea + H2O_c -> CO2_c + 2 NH3_c | cytosol | 3.5.1.5 | - | -
R04209_c: phosphoribosylaminoimidazole carboxylase family protein / AIR carboxylase family protein | 1-(5-Phospho-D-ribosyl)-5-amino-4-imidazolecarboxylate <-> Aminoimidazole ribotide + CO2_c | cytosol | 4.1.1.21 | AT2G05140 or AT2G37690 | -
R01230_c: GMP synthase [glutamine-hydrolyzing], putative / glutamine amidotransferase, putative | ATP_c + Xanthosine 5'-phosphate + NH3_c -> AMP_c + Pyrophosphate_c + GMP | cytosol | 6.3.5.2 | AT1G63660 | -
R00183_c: acid phosphatase survival protein SurE, putative | AMP_c + H2O_c -> Adenosine + Orthophosphate_c | cytosol | 3.1.3.5 | AT1G72880 or AT4G14930 | -
R01560_c: adenosine/AMP deaminase family protein | Adenosine + H2O_c -> Inosine + NH3_c | cytosol | 3.5.4.4 | AT4G04880 | -
R01131_c: ATP:inosine 5'-phosphotransferase | ATP_c + Inosine <-> ADP_c + IMP | cytosol | 2.7.1.73 | - | -
R02090_c: guanylate kinase, putative | ATP_c + dGMP <-> ADP_c + dGDP | cytosol | 2.7.4.12, 2.7.4.8 | - | -
R03530_c: nucleoside diphosphate kinase 1 (NDK1) | ATP_c + dIDP <-> ADP_c + dITP | cytosol | 2.7.4.6 | AT4G23900 or NDPK2 | -
R04591_c: phosphoribosylamidoimidazole-succinocarboxamide synthase / SAICAR synthetase (PUR7) | ATP_c + 1-(5-Phospho-D-ribosyl)-5-amino-4-imidazolecarboxylate + L-Aspartate_c <-> ADP_c + Orthophosphate_c + 1-(5'-Phosphoribosyl)-5-amino-4-(N-succinocarboxamide)-imidazole | cytosol | 6.3.2.6 | PUR7 | -
R04559_c: adenylosuccinate lyase, putative / adenylosuccinase, putative | 1-(5'-Phosphoribosyl)-5-amino-4-(N-succinocarboxamide)-imidazole <-> Fumarate + 1-(5'-Phosphoribosyl)-5-amino-4-imidazolecarboxamide | cytosol | 4.3.2.2 | AT1G36280 or AT4G18440 | -
R04378_c: adenine phosphoribosyltransferase 1 (APT1) | 1-(5'-Phosphoribosyl)-5-amino-4-imidazolecarboxamide + Pyrophosphate_c <-> 5-Amino-4-imidazolecarboxyamide + 5-Phospho-alpha-D-ribose 1-diphosphate | cytosol | 2.4.2.7 | APT1 or APT2 or APT4 or APT3 or APT5 | -
R01229_c: adenine phosphoribosyltransferase 1 (APT1) | GMP + Pyrophosphate_c <-> Guanine + 5-Phospho-alpha-D-ribose 1-diphosphate | cytosol | 2.4.2.22, 2.4.2.7 | - | -
R02142_c: phosphoribosyltransferase family protein | Xanthosine 5'-phosphate + Pyrophosphate_c <-> Xanthine + 5-Phospho-alpha-D-ribose 1-diphosphate | cytosol | 2.4.2.22, 2.4.2.8 | - | -
R01768_c: xanthine dehydrogenase, putative | Xanthine + NADH -> Hypoxanthine + NAD+ + H2O_c | cytosol | 1.17.1.4, 1.17.3.2, 1.17.3.2 | XDH1 | -
R00187_c: bis(5'-adenosyl)-triphosphatase-related; also similar to fragile histidine triad | P1,P3-Bis(5'-adenosyl) triphosphate + H2O_c -> ADP_c + AMP_c | cytosol | 3.6.1.29 | FHIT | -
R00122_c: apyrase | ADP_c + H2O_c -> AMP_c + Orthophosphate_c | cytosol | 3.6.1.5 | APY1 or APY2 | -
R01083_c: adenylosuccinate lyase, putative / adenylosuccinase, putative | N6-(1,2-Dicarboxyethyl)-AMP <-> Fumarate + AMP_c | cytosol | 4.3.2.2 | AT1G36280 or AT4G18440 | -
R01135_c: adenylosuccinate synthetase (ADSS) | GTP_c + IMP + L-Aspartate_c <-> GDP + Orthophosphate_c + N6-(1,2-Dicarboxyethyl)-AMP | cytosol | 6.3.4.4 | - | -
R01968_c: acid phosphatase survival protein SurE, putative | dGMP + H2O_c <-> Deoxyguanosine + Orthophosphate_c | cytosol | 3.1.3.5 | AT1G72880 or AT4G14930 | -
R01967_c: deoxyguanosine kinase | ATP_c + Deoxyguanosine -> ADP_c + dGMP | cytosol | 2.7.1.113 | - | -
R00126_c: ADP:ATP adenylyltransferase | ADP_c + ATP_c -> Orthophosphate_c + P1,P4-Bis(5'-adenosyl) tetraphosphate | cytosol | - | - | -
R02088_c: acid phosphatase survival protein SurE, putative | dAMP + H2O_c <-> Deoxyadenosine + Orthophosphate_c | cytosol | 3.1.3.5 | AT1G72880 or AT4G14930 | -
R02556_c: adenosine/AMP deaminase family protein | Deoxyadenosine + H2O_c <-> Deoxyinosine + NH3_c | cytosol | 3.5.4.4 | AT4G04880 | -
R02748_c: purine-nucleoside phosphorylase | Deoxyinosine + Orthophosphate_c -> Hypoxanthine + 2-Deoxy-D-ribose 1-phosphate | cytosol | 2.4.2.1 | - | -
R01969_c: purine-nucleoside phosphorylase | Deoxyguanosine + Orthophosphate_c <-> Guanine + 2-Deoxy-D-ribose 1-phosphate | cytosol | 2.4.2.1 | - | -
R02557_c: purine-nucleoside phosphorylase | Deoxyadenosine + Orthophosphate_c <-> Adenine + 2-Deoxy-D-ribose 1-phosphate | cytosol | 2.4.2.1 | - | -
R02749_c: 2-Deoxy-D-ribose 1-phosphate 1,5-phosphomutase | 2-Deoxy-D-ribose 1-phosphate <-> 2-Deoxy-D-ribose 5-phosphate | cytosol | 5.4.2.7 | - | -
R01244_c: Adenine aminohydrolase | Adenine + H2O_c -> Hypoxanthine + NH3_c | cytosol | 3.5.4.2 | - | -
R01769_c: xanthine dehydrogenase, putative | Hypoxanthine + Oxygen_c + H2O_c -> Xanthine + H2O2 | cytosol | 1.17.1.4, 1.17.3.2, 1.17.3.2 | XDH1 | -
R02103_c: xanthine dehydrogenase, putative | Xanthine + NAD+ + H2O_c -> Urate + NADH + H+_c | cytosol | 1.17.1.4, 1.17.3.2, 1.17.3.2 | XDH1 | -
R01130_c: inosine-5'-monophosphate dehydrogenase, putative | IMP + NAD+ + H2O_c <-> Xanthosine 5'-phosphate + NADH + H+_c | cytosol | 1.1.1.205 | AT1G16350 or AT1G79470 | -
R01134_c: guanosine monophosphate reductase | GMP + NADPH + H+_c -> IMP + NH3_c + NADP+ | cytosol | 1.7.1.7 | - | -
R06605_c: rxn04457 | 5-Hydroxy-2-oxo-4-ureido-2,5-dihydro-1H-imidazole-5-carboxylate + H+_c -> (R)(-)-Allantoin + CO2_c | cytosol | - | - | -
R03925_c: (S)(+)-Allantoin racemase | (S)(+)-Allantoin <-> (R)(-)-Allantoin | cytosol | - | - | -
R01231_c: GMP synthase [glutamine-hydrolyzing], putative / glutamine amidotransferase, putative | ATP_c + Xanthosine 5'-phosphate + L-Glutamine_c + H2O_c -> AMP_c + Pyrophosphate_c + GMP + L-Glutamate_c | cytosol | 6.3.5.2 | AT1G63660 | -
R01227_c: acid phosphatase survival protein SurE, putative | GMP + H2O_c -> Guanosine + Orthophosphate_c | cytosol | 3.1.3.5 | AT1G72880 or AT4G14930 | -
R01677_c: Guanosine ribohydrolase | Guanosine + H2O_c -> Guanine + D-Ribose | cytosol | 3.2.2.1 | - | -
R01676_c: guanine deaminase | Guanine + H2O_c -> Xanthine + NH3_c | cytosol | 3.5.4.3 | - | -
R02107_c: xanthine dehydrogenase, putative | Xanthine + H2O_c + Oxygen_c -> Urate + H2O2 | cytosol | 1.17.1.4, 1.17.3.2, 1.17.3.2 | XDH1 | -
R02106_c: uricase / urate oxidase / nodulin 35, putative | Urate + Oxygen_c + H2O_c -> 5-Hydroxyisourate + H2O2 | cytosol | 1.7.3.3 | AT2G26230 | -
R06601_c: 5-Hydroxyisourate amidohydrolase | 5-Hydroxyisourate + H2O_c -> 5-Hydroxy-2-oxo-4-ureido-2,5-dihydro-1H-imidazole-5-carboxylate | cytosol | - | - | -
R02297_c: purine-nucleoside phosphorylase | Xanthosine + Orthophosphate_c <-> Xanthine + alpha-D-Ribose 1-phosphate | cytosol | 2.4.2.1 | - | -
R01561_c: purine-nucleoside phosphorylase | Adenosine + Orthophosphate_c <-> Adenine + alpha-D-Ribose 1-phosphate | cytosol | 2.4.2.1 | - | -
R02147_c: purine-nucleoside phosphorylase | Guanosine + Orthophosphate_c <-> Guanine + alpha-D-Ribose 1-phosphate | cytosol | 2.4.2.1 | - | -
R00376N_c: Deoxyguanosine 5'-triphosphate:DNA deoxynucleotidyltransferase | dGTP_c + DNA <-> Pyrophosphate_c + DNA | cytosol | 2.7.7.7 | - | -
R02719_c: acid phosphatase survival protein SurE, putative | Xanthosine 5'-phosphate + H2O_c -> Xanthosine + Orthophosphate_c | cytosol | 3.1.3.5 | AT1G72880 or AT4G14930 | -
R02143_c: Xanthosine ribohydrolase | Xanthosine + H2O_c -> Xanthine + D-Ribose | cytosol | 3.2.2.1 | - | -
R04463_c: AIR synthase-related family protein | ATP_c + 5'-Phosphoribosyl-N-formylglycinamide + L-Glutamine_c + H2O_c -> ADP_c + Orthophosphate_c + 2-(Formamido)-N1-(5'-phosphoribosyl)acetamidine + L-Glutamate_c | cytosol | 6.3.5.3 | PUR4 | -
R04208_c: phosphoribosylformylglycinamidine cyclo-ligase, chloroplast / phosphoribosyl-aminoimidazole synthetase / AIR synthase (PUR5) | ATP_c + 2-(Formamido)-N1-(5'-phosphoribosyl)acetamidine -> ADP_c + Orthophosphate_c + Aminoimidazole ribotide | cytosol | 6.3.3.1 | - | -
R00720_c: inosine triphosphate pyrophosphatase, putative, HAM1 family protein | ITP + H2O_c -> IMP + Pyrophosphate_c | cytosol | 3.6.1.19 | AT4G13720 | -
R01855_c: inosine triphosphate pyrophosphatase, putative, HAM1 family protein | dGTP_c + H2O_c -> dGMP + Pyrophosphate_c | cytosol | 3.6.1.19 | AT4G13720 | -
R03531_c: inosine triphosphate pyrophosphatase, putative, HAM1 family protein | dITP + H2O_c -> 2'-Deoxyinosine 5'-phosphate + Pyrophosphate_c | cytosol | 3.6.1.19 | AT4G13720 | -
R00426_c: inosine triphosphate pyrophosphatase, putative, HAM1 family protein | GTP_c + H2O_c -> GMP + Pyrophosphate_c | cytosol | 3.6.1.19 | AT4G13720 | -
R02720_c: inosine triphosphate pyrophosphatase, putative, HAM1 family protein | XTP + H2O_c -> Xanthosine 5'-phosphate + Pyrophosphate_c | cytosol | 3.6.1.19 | AT4G13720 | -
R00103_c: NAD+ phosphohydrolase | NAD+ + H2O_c -> AMP_c + Nicotinamide D-ribonucleotide | cytosol | 3.1.4.1, 3.6.1.9 | - | -
R00155_c: nucleoside-diphosphatase | UDP + H2O_c -> UMP + Orthophosphate_c | cytosol | 3.6.1.6 | - | -
R00191_c: phosphodiesterase 1A, calmodulin-dependent  (homodimer) | 3',5'-Cyclic AMP + H2O_c -> AMP_c | cytosol | 3.1.4.17 | - | -
R00328_c: apyrase | GDP + H2O_c -> GMP + Orthophosphate_c | cytosol | 3.6.1.5 | APY1 or APY2 | -
R00335_c: apyrase | GTP_c + H2O_c -> GDP + Orthophosphate_c | cytosol | 3.6.1.5 | APY1 or APY2 | -
R00719_c: apyrase | ITP + H2O_c -> IDP + Orthophosphate_c | cytosol | 3.6.1.5 | APY1 or APY2 | -
R00961_c: apyrase | IDP + H2O_c -> IMP + Orthophosphate_c | cytosol | 3.6.1.5 | APY1 or APY2 | -
R01054_c: ADP-ribose pyrophosphatase | ADP-ribose + H2O_c -> AMP_c + D-Ribose 5-phosphate | cytosol | 3.6.1.13 | NUDT6 | -
R01232_c: bis(5'-nucleosidyl)-tetraphosphatase | P1,P4-Bis(5'-guanosyl) tetraphosphate + H2O_c -> GTP_c + GMP | cytosol | 3.6.1.17 | NUDX25 or NUDX26 or NUDX27 | -
R00429_c: RelA/SpoT protein, putative (RSH1) | ATP_c + GTP_c -> AMP_c + Guanosine 3'-diphosphate 5'-triphosphate | cytosol | 2.7.6.5 | - | -
R00434_c: adenylate cyclase 6 | GTP_c -> 3',5'-Cyclic GMP + Pyrophosphate_c | cytosol | 4.6.1.1 | AT2G11890 | -
R01234_c: 3',5'-cyclic-nucleotide phosphodiesterase | 3',5'-Cyclic GMP + H2O_c -> GMP | cytosol | 3.1.4.17 | - | -
R01245_c: Adenosine ribohydrolase | Adenosine + H2O_c -> Adenine + D-Ribose | cytosol | 3.2.2.1 | - | -
R01770_c: Inosine ribohydrolase | Inosine + H2O_c -> Hypoxanthine + D-Ribose | cytosol | 3.2.2.1 | - | -
R02422_c: allantoicase | Allantoate + H2O_c -> (-)-Ureidoglycolate + Urea | cytosol | 3.5.3.4 | - | -
R00776_c: Ureidoglycolate urea-lyase | (-)-Ureidoglycolate -> Glyoxylate + Urea | cytosol | 4.3.2.3 | - | -
R02425_c: (S)(+)-Allantoin amidohydrolase | (S)(+)-Allantoin + H2O_c -> Allantoate | cytosol | 3.5.2.5 | ALN | -
R02805_c: bis(5'-nucleosidyl)-tetraphosphatase | P1,P4-Bis(5'-xanthosyl) tetraphosphate + H2O_c -> XTP + Xanthosine 5'-phosphate | cytosol | 3.6.1.17 | - | -
R04560_c: 10-Formyltetrahydrofolate:5'-phosphoribosyl-5-amino-4-imidazolecarboxamide formyltransferase | 10-Formyltetrahydrofolate + 1-(5'-Phosphoribosyl)-5-amino-4-imidazolecarboxamide -> Tetrahydrofolate + 1-(5'-Phosphoribosyl)-5-formamido-4-imidazolecarboxamide | cytosol | 2.1.2.3 | AT2G35040 | -
R00089_c: adenylate cyclase | ATP_c -> 3',5'-Cyclic AMP + Pyrophosphate_c | cytosol | 4.6.1.1 | AT2G11890 | -
R04732_c: 2,3-biphosphoglycerate-independent phosphoglycerate mutase family protein / phosphoglyceromutase family protein | 5-Amino-4-imidazole carboxylate -> 5-Aminoimidazole + CO2_c | cytosol | 4.1.1.- | AT4G09520 | -